RNU6-925P (Homo sapiens): relations recorded in Comparative Toxicogenomics Database

RNU6-925P is affected by S-(1,2-dichlorovinyl)-L-cysteine [PMID 35811015]; lipopolysaccharide [PMID 35811015].